Kinetic measurements of one enzymatic reaction
Mycobacterium tuberculosis: methyl-branched lipid omega-hydroxylase (EC 1.14.15.14), cyp124 (P9WPP3). Source: Biochemical and structural characterization of CYP124: a methyl-branched lipid omega-hydroxylase from Mycobacterium tuberculosis (PMID 19933331).
  forward direction

Reaction: CYP124 + Pristane <-> Enzyme-ligand complex (SABIO-RK)